isoprenoid biosynthesis (BRENDA pathway; reactions matched in BKMS-react)

- 1-deoxy-D-xylulose-5-phosphate reductoisomerase (EC 1.1.1.267) [Escherichia coli K-12 dxr; Arabidopsis thaliana DXR; Bacillus subtilis subsp. subtilis str. 168 dxr]: 2-C-Methyl-D-erythritol 4-phosphate + NADP+ <=> 1-Deoxy-D-xylulose 5-phosphate + NADPH + H+
   note: natural substrates
   ids: KEGG R05688; MetaCyc DXPREDISOM-RXN; SABIO-RK 5284; BRENDA BR29286
- 2-C-methyl-D-erythritol 4-phosphate cytidylyltransferase (EC 2.7.7.60) [Escherichia coli K-12 ispD; Arabidopsis thaliana ISPD; Bacillus subtilis subsp. subtilis str. 168 ispD]: CTP + 2-C-methyl-D-erythritol 4-phosphate = diphosphate + 4-(cytidine 5'-diphospho)-2-C-methyl-D-erythritol
   note: natural substrates
   ids: KEGG R05633; MetaCyc 2.7.7.60-RXN; SABIO-RK 5231; BRENDA BR36947
- 1-deoxy-D-xylulose-5-phosphate synthase (EC 2.2.1.7) [Escherichia coli K-12 dxs; Arabidopsis thaliana DXS; Bacillus subtilis subsp. subtilis str. 168 dxs]: pyruvate + D-glyceraldehyde 3-phosphate = 1-deoxy-D-xylulose 5-phosphate + CO2
   note: natural substrates
   ids: KEGG R05636; MetaCyc DXS-RXN; SABIO-RK 5234; BRENDA BR37092,BS260856
- heptaprenyl diphosphate synthase (EC 2.5.1.30) [Bacillus subtilis subsp. subtilis str. 168 hepS, hepT]; trifunctional (all-E)-isoprenyl diphospate synthase (EC 2.5.1.B41): (2E,6E)-farnesyl diphosphate + 4 isopentenyl diphosphate = 4 diphosphate + all-trans-heptaprenyl diphosphate
   note: 4-step reaction   see R02061+R07475+R05613+R05612; natural substrates
   ids: KEGG R09247; MetaCyc TRANS-HEXAPRENYLTRANSTRANSFERASE-RXN; SABIO-RK 13830; BRENDA BR47476
- dimethylallyltranstransferase (EC 2.5.1.1) [Homo sapiens FDPS, GGPS1; Mus musculus Fdps, Ggps1; Saccharomyces cerevisiae S288C ERG20, BTS1; Arabidopsis thaliana FPS1, FPS2, GGPPS1, GGPPS2, GGPP3, GGPP4, GGPP6, At2g18620, At3g14510, GGPPS9, At3g20160, At3g29430]; (2E,6E)-farnesyl diphosphate synthase (EC 2.5.1.10) [Homo sapiens FDPS, GGPS1; Mus musculus Fdps, Ggps1; Saccharomyces cerevisiae S288C ERG20, BTS1; Escherichia coli K-12 ispA; Arabidopsis thaliana FPS1, FPS2, GGPPS1, GGPPS2, GGPP3, GGPP4, GGPP6, At2g18620, At3g14510, GGPPS9, At3g20160, At3g29430; Bacillus subtilis subsp. subtilis str. 168 ispA]; geranylgeranyl diphosphate synthase (EC 2.5.1.29) [Homo sapiens GGPS1; Mus musculus Ggps1; Saccharomyces cerevisiae S288C BTS1; Arabidopsis thaliana GGPPS1, GGPPS2, GGPP3, GGPP4, GGPP6, At2g18620, At3g14510, GGPPS9, At3g20160, At3g29430, At3g32040, SPS1]: geranyl diphosphate + isopentenyl diphosphate = diphosphate + (2E,6E)-farnesyl diphosphate
   note: natural substrates
   ids: KEGG R02003; MetaCyc FPPSYN-RXN; SABIO-RK 2041; BRENDA BR47562
- dimethylallyltranstransferase (EC 2.5.1.1) [Homo sapiens FDPS, GGPS1; Mus musculus Fdps, Ggps1; Saccharomyces cerevisiae S288C ERG20, BTS1; Arabidopsis thaliana FPS1, FPS2, GGPPS1, GGPPS2, GGPP3, GGPP4, GGPP6, At2g18620, At3g14510, GGPPS9, At3g20160, At3g29430]; (2E,6E)-farnesyl diphosphate synthase (EC 2.5.1.10) [Homo sapiens FDPS, GGPS1; Mus musculus Fdps, Ggps1; Saccharomyces cerevisiae S288C ERG20, BTS1; Escherichia coli K-12 ispA; Arabidopsis thaliana FPS1, FPS2, GGPPS1, GGPPS2, GGPP3, GGPP4, GGPP6, At2g18620, At3g14510, GGPPS9, At3g20160, At3g29430; Bacillus subtilis subsp. subtilis str. 168 ispA]; geranylgeranyl diphosphate synthase (EC 2.5.1.29) [Homo sapiens GGPS1; Mus musculus Ggps1; Saccharomyces cerevisiae S288C BTS1; Arabidopsis thaliana GGPPS1, GGPPS2, GGPP3, GGPP4, GGPP6, At2g18620, At3g14510, GGPPS9, At3g20160, At3g29430, At3g32040, SPS1]; chrysanthemyl diphosphate synthase (EC 2.5.1.67); lavandulyl diphosphate synthase (EC 2.5.1.69): dimethylallyl diphosphate + isopentenyl diphosphate = diphosphate + geranyl diphosphate
   note: natural substrates
   ids: KEGG R01658; MetaCyc GPPSYN-RXN; SABIO-RK 1793; BRENDA BR47563
-  (EC 2.5.1); geranylgeranyl diphosphate synthase (EC 2.5.1.29) [Homo sapiens GGPS1; Mus musculus Ggps1; Saccharomyces cerevisiae S288C BTS1; Arabidopsis thaliana GGPPS1, GGPPS2, GGPP3, GGPP4, GGPP6, At2g18620, At3g14510, GGPPS9, At3g20160, At3g29430, At3g32040, SPS1]: (2E,6E)-farnesyl diphosphate + isopentenyl diphosphate = diphosphate + geranylgeranyl diphosphate
   note: natural substrates
   ids: KEGG R02061,R05555; MetaCyc FARNESYLTRANSTRANSFERASE-RXN,RXN0-5180; SABIO-RK 2078; BRENDA BR47565
- geranylfarnesyl diphosphate synthase (EC 2.5.1.81); trifunctional (all-E)-isoprenyl diphospate synthase (EC 2.5.1.B41): geranylgeranyl diphosphate + isopentenyl diphosphate = (2E,6E,10E,14E)-geranylfarnesyl diphosphate + diphosphate
   note: natural substrates
   ids: KEGG R07475; MetaCyc RXN-8813; BRENDA BR48628
- hexaprenyl diphosphate synthase [geranylgeranyl-diphosphate specific] (EC 2.5.1.82); trifunctional (all-E)-isoprenyl diphospate synthase (EC 2.5.1.B41): geranylgeranyl diphosphate + 2 isopentenyl diphosphate = 2 diphosphate + all-trans-hexaprenyl diphosphate
   note: 2-step reaction   see R07475+R05613; natural substrates
   ids: KEGG R09246; MetaCyc RXN-11485; BRENDA BR49312
- all-trans-nonaprenyl diphosphate synthase [geranyl-diphosphate specific] (EC 2.5.1.84); (2E,6E)-farnesyl-diphosphate all-trans-nonaprenyl diphosphate synthase (EC 2.5.1.B14): geranyl diphosphate + 7 isopentenyl diphosphate = 7 diphosphate + all-trans-nonaprenyl diphosphate
   note: 7-step reaction   see R02003+R02061+R07475+R05613+R05612+R05611+R07267; natural substrates
   ids: KEGG R09250; MetaCyc TRANS-OCTAPRENYLTRANSTRANSFERASE-RXN; BRENDA BR49314
- all-trans-nonaprenyl diphosphate synthase [geranyl-diphosphate specific] (EC 2.5.1.84); all-trans-nonaprenyl diphosphate synthase [geranylgeranyl-diphosphate specific] (EC 2.5.1.85) [Arabidopsis thaliana SPS1, SPS2, SPS3]; (2E,6E)-farnesyl-diphosphate all-trans-nonaprenyl diphosphate synthase (EC 2.5.1.B14): geranylgeranyl diphosphate + 5 isopentenyl diphosphate = 5 diphosphate + all-trans-nonaprenyl diphosphate
   note: 5-step reaction   see R07475+R05613+R05612+R05611+R07267; natural substrates
   ids: KEGG R09251; MetaCyc RXN-11486; BRENDA BR49315
- all-trans-nonaprenyl diphosphate synthase [geranyl-diphosphate specific] (EC 2.5.1.84); all-trans-nonaprenyl diphosphate synthase [geranylgeranyl-diphosphate specific] (EC 2.5.1.85) [Arabidopsis thaliana SPS1, SPS2, SPS3]; ditrans,polycis-polyprenyl diphosphate synthase [(2E,6E)-farnesyl diphosphate specific] (EC 2.5.1.87) [Homo sapiens DHDDS, NUS1; Mus musculus Dhdds, Nus1; Saccharomyces cerevisiae S288C RER2, SRT1, NUS1; Arabidopsis thaliana DPS]; (2E,6E)-farnesyl-diphosphate all-trans-nonaprenyl diphosphate synthase (EC 2.5.1.B14): (2E,6E)-farnesyl diphosphate + 6 isopentenyl diphosphate = 6 diphosphate + all-trans-nonaprenyl diphosphate
   note: natural substrates, generic, polymer
   ids: MetaCyc RXN-21510; BRENDA BR49316,BS406946
- tritrans,polycis-undecaprenyl diphosphate synthase [geranylgeranyl-diphosphate specific] (EC 2.5.1.89): geranylgeranyl diphosphate + 7 isopentenyl diphosphate = 7 diphosphate + tritrans,heptacis-undecaprenyl diphosphate
   note: natural substrates
   ids: MetaCyc RXN-11488; BRENDA BR49320
- ditrans,polycis-polyprenyl diphosphate synthase [(2E,6E)-farnesyl diphosphate specific] (EC 2.5.1.87) [Homo sapiens DHDDS, NUS1; Mus musculus Dhdds, Nus1; Saccharomyces cerevisiae S288C RER2, SRT1, NUS1; Arabidopsis thaliana DPS]; all-trans-decaprenyl-diphosphate synthase (EC 2.5.1.91) [Homo sapiens PDSS2, PDSS1; Mus musculus Pdss2, Pdss1]: (2E,6E)-farnesyl diphosphate + 7 isopentenyl diphosphate = 7 diphosphate + all-trans-decaprenyl diphosphate
   note: 7-step reaction   see R02061+R07475+R05613+R05612+R05611+R07267+R08747; natural substrates
   ids: KEGG R09249; MetaCyc RXN-21509,RXN-9106; BRENDA BR49323
- (E)-4-hydroxy-3-methylbut-2-enyl-diphosphate synthase (ferredoxin) (EC 1.17.7.1) [Arabidopsis thaliana ISPG]: (E)-4-hydroxy-3-methylbut-2-en-1-yl diphosphate + H2O + oxidized ferredoxin = 2-C-methyl-D-erythritol 2,4-cyclodiphosphate + reduced ferredoxin + 2 H+
   note: natural substrates, generic, protein
   ids: KEGG R08689; MetaCyc RXN0-882; BRENDA BR47612
- geranylgeranyl diphosphate reductase (EC 1.3.1.83) [Arabidopsis thaliana CHLP]: phytyl diphosphate + 3 NADP+ = geranylgeranyl diphosphate + 3 NADPH + 3 H+
   note: three-step reaction   see R08754+R08755+R08756; natural substrates
   ids: KEGG R02063; MetaCyc RXN-10625; BRENDA BR49043
- farnesol kinase (EC 2.7.1.216) [Arabidopsis thaliana FOLK]; undecaprenol kinase (EC 2.7.1.66) [Bacillus subtilis subsp. subtilis str. 168 dgkA]; geranylgeraniol kinase (EC 2.7.1.B19): ATP + geranylgeraniol = ADP + geranylgeranyl phosphate
   note: natural substrates
   ids: MetaCyc RXN-12325; BRENDA BR50486
- 4-(cytidine 5'-diphospho)-2-C-methyl-D-erythritol kinase (EC 2.7.1.148) [Escherichia coli K-12 ispE; Arabidopsis thaliana ISPE; Bacillus subtilis subsp. subtilis str. 168 ispE]: ATP + 4-(cytidine 5'-diphospho)-2-C-methyl-D-erythritol = ADP + 2-phospho-4-(cytidine 5'-diphospho)-2-C-methyl-D-erythritol
   note: natural substrates
   ids: KEGG R05634; MetaCyc 2.7.1.148-RXN; BRENDA BR33803
- geranyl diphosphate diphosphatase (EC 3.1.7.11); monoterpenyl-diphosphatase (EC 3.1.7.3); alpha-humulene synthase (EC 4.2.3.104) [Arabidopsis thaliana TPS21]: geranyl diphosphate + H2O = geraniol + diphosphate
   note: natural substrates
   ids: KEGG R08396; MetaCyc RXN-17103,RXN-8618; SABIO-RK 12967; BRENDA BR50059
- lycopaoctaene synthase (EC 2.5.1.148); 15-cis-phytoene synthase (EC 2.5.1.32) [Arabidopsis thaliana PSY1]: 2 geranylgeranyl diphosphate = diphosphate + prephytoene diphosphate
   note: a part of multi-step reaction (see R07916, R02065+R07270)   subsequently R07270   a part of multi-step reaction (see R10177, R02065+R04218)   a part of multi-step reaction (see R12281, R02065+R12280); natural substrates
   ids: KEGG R02065; MetaCyc 2.5.1.32-RXN; SABIO-RK 2081; BRENDA BR47500
- cyclooctat-9-en-7-ol synthase (EC 4.2.3.146): geranylgeranyl diphosphate + H2O = cyclooctat-9-en-7-ol + diphosphate
   note: natural substrates
   ids: MetaCyc RXN-15429; BRENDA BR51060
- ophiobolin F synthase (EC 4.2.3.145): (2E,6E,10E,14E)-geranylfarnesyl diphosphate + H2O = ophiobolin F + diphosphate
   note: natural substrates
   ids: MetaCyc RXN-15427; BRENDA BR51059
- geranylgeranyl phosphate kinase (EC 2.7.4.B4): ATP + geranylgeranyl phosphate = ADP + geranylgeranyl diphosphate
   note: natural substrates
   ids: BRENDA BR50488
- 2-C-methyl-D-erythritol 2,4-cyclodiphosphate synthase (EC 4.6.1.12) [Escherichia coli K-12 ispF; Arabidopsis thaliana ISPF; Bacillus subtilis subsp. subtilis str. 168 ispF]: 2-phospho-4-(cytidine 5'-diphospho)-2-C-methyl-D-erythritol = 2-C-methyl-D-erythritol 2,4-cyclodiphosphate + CMP
   note: natural substrates
   ids: KEGG R05637; MetaCyc RXN0-302; SABIO-RK 5235; BRENDA BR26153
- alcohol dehydrogenase (EC 1.1.1.1) [Homo sapiens ADH1A, ADH1B, ADH1C, ADH6, ADH7, ADH5; Mus musculus Adh1, Adh7, Adh5; Saccharomyces cerevisiae S288C ADH1, ADH2, ADH3, ADH4, ADH5, SFA1; Escherichia coli K-12 yiaY, adhE, adhP, eutG, frmA; Arabidopsis thaliana ADH1, At1g22430, At1g22440, At1g32780, At1g64710, At4g22110, At5g24760, At5g42250, ADH2]; geraniol dehydrogenase (NAD+) (EC 1.1.1.347); aryl-alcohol dehydrogenase (EC 1.1.1.90) [Homo sapiens ADH1B, ADH1C]: geraniol + NAD+ = geranial + NADH + H+
   note: natural substrates
   ids: MetaCyc RXN-11968; SABIO-RK 13273; BRENDA BR50498
Gene names in square brackets are Swiss-Prot proteins with that EC number.